# sohB

Organism: Escherichia coli K-12 MG1655
Source: RegulonDB 14.5
Location: 1329332-1330381, forward strand
Promoter sequences: the transcription start is the capital letter

Genes in order:
1. sohB (b1272): S49 peptidase family protein

Transcription units:
- sohB, from promoter sohBp (sigma38), start -48 from sohB, sequence aaatggatactttgtcatactttcgctgcaataacatctctgcgagacggcttaacatgcCtgttgtaaactgtgagccaa; repressed by CRP-cyclic-AMP. Unrated evidence, PMID 8647276.
- sohB, from promoter sohBp1 (sigma70), start -48 from sohB, sequence aaatggatactttgtcatactttcgctgcaataacatctctgcgagacggcttaacatgcCtgttgtaaactgtgagccaa; repressed by CRP-cyclic-AMP. Unrated evidence, PMID 8647276.
- sohB, from promoter sohBp2 (sigma70), start -31 from sohB, sequence tactttcgctgcaataacatctctgcgagacggcttaacatgcctgttgtaaactgtgagCcaaagcgttgtttaaccaag; repressed by CRP-cyclic-AMP. Unrated evidence, PMID 8647276.
